Reaction: 1,2-Diacyl-sn-glycerol(14:0/20:5(5Z,8Z,11Z,14Z,17Z)) + Phosphatidylethanolamine(22:6(4Z,7Z,10Z,13Z,16Z,19Z)/22:6(4Z,7Z,10Z,13Z,16Z,19Z)) = 1-22:6(4Z,7Z,10Z,13Z,16Z,19Z)-2-lysophosphatidylethanolamine + Triacylglycerol (14:0/20:5(5Z,8Z,11Z,14Z,17Z)/22:6(4Z,7Z,10Z,13Z,16Z,19Z))
Not balanced or not checked.
Compounds:
- 1,2-Diacyl-sn-glycerol(14:0/20:5(5Z,8Z,11Z,14Z,17Z)) (MNXM1091508; biggM:12dgr140205n3)
- Phosphatidylethanolamine(22:6(4Z,7Z,10Z,13Z,16Z,19Z)/22:6(4Z,7Z,10Z,13Z,16Z,19Z)) (MNXM1093910; biggM:pe226n3)
- 1-22:6(4Z,7Z,10Z,13Z,16Z,19Z)-2-lysophosphatidylethanolamine (MNXM1091658; biggM:1agpe226)
- Triacylglycerol (14:0/20:5(5Z,8Z,11Z,14Z,17Z)/22:6(4Z,7Z,10Z,13Z,16Z,19Z)) (MNXM1094170; biggM:tag140205n3226n3)

The same reaction in each source database:
- BiGG: 1-22:6(4Z,7Z,10Z,13Z,16Z,19Z)-2-lysophosphatidylethanolamine + Triacylglycerol (14:0/20:5(5Z,8Z,11Z,14Z,17Z)/22:6(4Z,7Z,10Z,13Z,16Z,19Z)) = 1,2-Diacyl-sn-glycerol(14:0/20:5(5Z,8Z,11Z,14Z,17Z)) + Phosphatidylethanolamine(22:6(4Z,7Z,10Z,13Z,16Z,19Z)/22:6(4Z,7Z,10Z,13Z,16Z,19Z))

Names: Phospholipid: diacylglycerol acyltransferase (14:0/20:5(5Z,8Z,11Z,14Z,17Z)/22:6(4Z,7Z,10Z,13Z,16Z,19Z))

Source identifiers: BiGG PLDAGAT_MYRS_EPA_DHA_PE_15_c
MetaNetX MNXR161625
